RHEA:45880: 3-methylundecanoyl-CoA + 2 malonyl-CoA + 2 H(+) = 4-hydroxy-6-(2-methyldecyl)-pyran-2-one + 2 CO2 + 3 CoA

Left side:
- 3-methylundecanoyl-CoA [3-methylundecanoyl-CoA(4−)]: CHEBI:84183; formula C33H54N7O17P3S, charge -4; SMILES CCCCCCCCC(C)CC(=O)SCCNC(=O)CCNC(=O)[C@H](O)C(C)(C)COP(=O)([O-])OP(=O)([O-])OC[C@H]1O[C@@H](n2cnc3c(N)ncnc32)[C@H](O)[C@@H]1OP(=O)([O-])[O-]
- 2 x malonyl-CoA [malonyl-CoA(5−)]: CHEBI:57384; formula C24H33N7O19P3S, charge -5; SMILES CC(C)(COP(=O)([O-])OP(=O)([O-])OC[C@H]1O[C@@H](n2cnc3c(N)ncnc32)[C@H](O)[C@@H]1OP(=O)([O-])[O-])[C@@H](O)C(=O)NCCC(=O)NCCSC(=O)CC(=O)[O-]
- 2 x H(+) [hydron]: CHEBI:15378; formula H, charge 1; SMILES [H+]
Right side:
- 4-hydroxy-6-(2-methyldecyl)-pyran-2-one: CHEBI:85483; formula C16H26O3, charge 0; SMILES CCCCCCCCC(C)Cc1cc(O)cc(=O)o1
- 2 x CO2 [carbon dioxide]: CHEBI:16526; formula CO2, charge 0; SMILES O=C=O
- 3 x CoA [coenzyme A(4−)]: CHEBI:57287; formula C21H32N7O16P3S, charge -4; SMILES CC(C)(COP(=O)([O-])OP(=O)([O-])OC[C@H]1O[C@@H](n2cnc3c(N)ncnc32)[C@H](O)[C@@H]1OP(=O)([O-])[O-])[C@@H](O)C(=O)NCCC(=O)NCCS
Reaction SMILES (left to right): CCCCCCCCC(C)CC(=O)SCCNC(=O)CCNC(=O)[C@H](O)C(C)(C)COP(=O)([O-])OP(=O)([O-])OC[C@H]1O[C@@H](N2C=NC3=C2N=CN=C3N)[C@H](O)[C@@H]1OP(=O)([O-])[O-].CC(C)(COP(=O)([O-])OP(=O)([O-])OC[C@H]1O[C@@H](N2C=NC3=C2N=CN=C3N)[C@H](O)[C@@H]1OP(=O)([O-])[O-])[C@@H](O)C(=O)NCCC(=O)NCCSC(=O)CC(=O)[O-].CC(C)(COP(=O)([O-])OP(=O)([O-])OC[C@H]1O[C@@H](N2C=NC3=C2N=CN=C3N)[C@H](O)[C@@H]1OP(=O)([O-])[O-])[C@@H](O)C(=O)NCCC(=O)NCCSC(=O)CC(=O)[O-].[H+].[H+]>>CCCCCCCCC(C)CC1=CC(O)=CC(=O)O1.O=C=O.O=C=O.CC(C)(COP(=O)([O-])OP(=O)([O-])OC[C@H]1O[C@@H](N2C=NC3=C2N=CN=C3N)[C@H](O)[C@@H]1OP(=O)([O-])[O-])[C@@H](O)C(=O)NCCC(=O)NCCS.CC(C)(COP(=O)([O-])OP(=O)([O-])OC[C@H]1O[C@@H](N2C=NC3=C2N=CN=C3N)[C@H](O)[C@@H]1OP(=O)([O-])[O-])[C@@H](O)C(=O)NCCC(=O)NCCS.CC(C)(COP(=O)([O-])OP(=O)([O-])OC[C@H]1O[C@@H](N2C=NC3=C2N=CN=C3N)[C@H](O)[C@@H]1OP(=O)([O-])[O-])[C@@H](O)C(=O)NCCC(=O)NCCS
Status: approved, chemically balanced.

Enzymes curated in Swiss-Prot (1 proteins, 1 organisms):
- Mycobacterium tuberculosis (strain ATCC 25618 / H37Rv): pks18, Alpha-pyrone synthesis polyketide synthase-like Pks18 (P9WPF1; physiological direction left-to-right; experimental; PMID:15984864)

Literature: PMID:15984864
